Organism: Bifidobacterium adolescentis ATCC 15703
Source: RegPrecise 3
Regulator type: Transcription factor
Size: 3 genes in 3 operons
Method: comparative genomics reconstruction; positions are relative to the first gene's start codon

Regulated operons:
- bglT. Site: AGTTACCAAATGGTAGTT at -102 (score 6). Genes: bglT (BAD_1209): Predicted beta-glucoside permease, MFS family.
- bgrT4. Site: AACTACCATTTGGTAACT at -271 (score 6). Genes: bgrT4 (BAD_1210): Predicted beta-glucoside specific transcriptional regulator, TetR family.
- bglX2. Site: AAATACCAATTGGTAATT at 33 (score 6.8). Genes: bglX2 (BAD_1197): Beta-glucosidase (EC 3.2.1.21).

Regulon: BgrT2 regulon
Biological process: Beta-glucosides utilization
Regulator family: TetR
Regulator locus tag: BAD_1201
Regulog: BgrT2 - Bifidobacteriaceae
